Transport systems of one family in the Transporter Classification Database (Putative transport proteins).

Multi-component rotary archaellum, consisting of at least eight protein constituents, ArlAl (213 aas; 1 N-terminal TMS; archaellinA1), ArlA2 (220 aas; 1 N-terminal TMS; archaellinA2), AlrD (176 aas; archaellin D; may be N-terminally truncated; 0 TMSs), ArlF (145 aas; 1 N-terminal TMS), ArlG (149 aas), ArlH (249 aas with possibly 4 or 5 moderately hydrophobic TMSs), ArlI (554 aas, 0 TMSs), and ArlJ (580 aas and 0 TMSs). These last two proteins may function as the motor (Nuno de Sousa Machado et al. 2022).
  Example: The multi-component archaellum of Haloferax volcanii. ArlA1, ADE02581.1 ArlA2, ADE03249.1 ArlD, ADE02570.1 ArlF, ADE04571.1 ArlG, ADE02944.1 ArlH, ADE03231.1 ArlI, ADE03872.1 ArlJ, ADE03175.1
  Substrates: protein
  Proteins: ADE02581.1 - archaellin A1 - Haloferax volcanii DS2 - 1 TMS; ADE03249.1 - archaellin A2 - Haloferax volcanii DS2 - 1 TMS; ADE02570.1 - arl cluster protein ArlD - Haloferax volcanii DS2; ADE04571.1 - arl cluster protein ArlF - Haloferax volcanii DS2 - 1 TMS; ADE02944.1 - arl cluster protein ArlG - Haloferax volcanii DS2 - 1 TMS; ADE03231.1 - arl cluster protein ArlH - Haloferax volcanii DS2; ADE03872.1 - archaellar motor/biogenesis protein ArlI - Haloferax volcanii DS2; ADE03175.1 - archaellar motor/biogenesis protein ArlJ - Haloferax volcanii DS2 - 9 TMS

Name of this entry: The ATP-driven Rotary Archaellum (ARA) Family (TC 9.B.461).